Reaction: alpha-D-glucose + D-fructose = 6-O-alpha-D-glucopyranosyl-beta-D-fructofuranose + H2O
Mass and charge balanced.
Compounds:
- alpha-D-glucose (MNXM1105027; chebi:17925), C6H12O6, charge 0, SMILES OC[C@H]1O[C@H](O)[C@H](O)[C@@H](O)[C@@H]1O
- D-fructose (MNXM1363862; chebi:37721), C6H12O6, charge 0, SMILES OC[C@H]1OC(O)(CO)[C@@H](O)[C@@H]1O
- 6-O-alpha-D-glucopyranosyl-beta-D-fructofuranose (MNXM731238; chebi:47999), C12H22O11, charge 0, SMILES OC[C@H]1O[C@H](OC[C@H]2O[C@](O)(CO)[C@@H](O)[C@@H]2O)[C@H](O)[C@@H](O)[C@@H]1O
- H2O (WATER; mnx:WATER), H2O, charge 0, SMILES [H]O[H]

The same reaction in each source database:
- KEGG: Palatinose + H2O <=> alpha-D-Glucose + D-Fructose
- MetaCyc: palatinose + H2O => alpha-D-glucopyranose + D-fructofuranose
- Rhea: 6-O-alpha-D-glucopyranosyl-D-fructose + H2O = alpha-D-glucose + D-fructose

Names: palatinose alpha-1,6-glucohydrolase; palatinase
EC numbers: 3.2.1.219 (palatinase)
Source identifiers: KEGG R13126, MetaCyc RXN-23701, Rhea 68808
MetaNetX MNXR201161
